SynGO synapse annotation of Slc12a5
Organism: Rattus norvegicus
Type: Gene Ontology causal activity model
Rationale: Figure 5: Monitoring AMPA receptor lateral diffusion with quantum dot-based single-particle tracking showed that KCC2 (SLC12A5) suppression increases the lateral diffusion of GluR1 (GRIA1) in dendritic spines. KCC2 extinction did not affect the exploratory behavior or confinement of slow receptors in spines (Fig. 5 A and C). KCC2 apparently constrains, directly or indirectly, lateral movements of rapid GluR1-containing AMPA receptors in dendritic spines. This effect seems to be independent of changes in spine head diameter, because control experiments showed that lateral diffusion of GluR1 was unrelated to spine size (Fig. S2). In contrast to its effect on GluR1 diffusion in spines, KCC2 suppression did not significantly alter diffusion on dendritic shafts.. Experimental description: M&M: "Hippocampal neurons were prepared from embryo day 19 Sprague-Dawley rat pups"

Annotated activities:
1. activity of Slc12a5 [RNAi, cell-based assay, confocal microscopy: PMID 21878564]
   part of: postsynaptic neurotransmitter receptor diffusion trapping (occurs in glutamatergic synapse (part of hippocampal formation)) [PMID 21878564]

Gene products: Slc12a5